Organism: Homo sapiens
Source: OmniPath curated transcription factor targets

Targets, with the resources that list them (1):
- FGF10 (fibroblast growth factor 10): CollecTRI, DoRothEA, TRRUST; PMID 22303449

Transcription factor: TBX20 (T-box transcription factor 20)
